MSL3B (Homo sapiens): relations recorded in Comparative Toxicogenomics Database
Pathway Commons computed the links between genes from records about chemicals. Many just mean that two genes share a chemical or a treatment in the cited papers.

MSL3B has its state changed by AQP7 [PMID 11972053, 32406909]; AQP9 [PMID 11972053, 19341753, 32406909]; AS3MT [PMID 28537708, 32406909]; CTSL [PMID 23968587, 32406909]; GSTO1 [PMID 16930657, 32406909]; PNP [PMID 12928150, 19248796, 32406909]; SLCO1B1 [PMID 16479312, 32406909].
MSL3B is affected by (-)-epigallocatechin 3-gallate [PMID 22079256]; Arsenic [PMID 25304211]; FR900359 [PMID 37730182]; N,N-diethyl-m-toluamide [PMID 28991164]; Resveratrol [PMID 23557933]; aflatoxin B1 [PMID 27153756]; arsenite(3-) [PMID 32406909]; fipronil [PMID 28991164]; potassium chromate [PMID 22079256]; valproic acid [PMID 29154799].
MSL3B is in a complex with G3BP1.